MNXR179402: RXN-1103

Reaction: (E)-4-coumarate + O2 + NADPH = (E)-caffeate + NADP(+)
Not balanced or not checked.
Compounds:
- (E)-4-coumarate (MNXM1370019; chebi:12876), C9H7O3, charge -1, SMILES O=C([O-])/C=C/C1=CC=C(O)C=C1
- O2 (MNXM735438; chebi:15379), O2, charge 0, SMILES O=O
- NADPH (MNXM738702; chebi:57783), C21H26N7O17P3, charge -4, SMILES NC(=O)C1=CN([C@@H]2O[C@H](COP(=O)([O-])OP(=O)([O-])OC[C@H]3O[C@@H](N4C=NC5=C4N=CN=C5N)[C@H](OP(=O)([O-])[O-])[C@@H]3O)[C@@H](O)[C@H]2O)C=CC1
- (E)-caffeate (MNXM1370997; chebi:57770), C9H7O4, charge -1, SMILES O=C([O-])/C=C/C1=CC(O)=C(O)C=C1
- NADP(+) (MNXM5; chebi:58349), C21H25N7O17P3, charge -3, SMILES NC(=O)C1=CC=C[N+]([C@@H]2O[C@H](COP(=O)([O-])OP(=O)([O-])OC[C@H]3O[C@@H](N4C=NC5=C4N=CN=C5N)[C@H](OP(=O)([O-])[O-])[C@@H]3O)[C@@H](O)[C@H]2O)=C1

The same reaction in each source database:
- ModelSEED rxn30774 (RXN-1103; reac_631): NADPH + O2 + 4-Coumarate = NADP + Caffeate
